Organism: Burkholderia mallei (strain SAVP1)

Sub-pathway: acetoacetate and fumarate from L-phenylalanine
Step 4 of 6: Homogentisate 1,2-dioxygenase, gene hmgA (BMASAVP1_A0856), UniProt A1V1U3, EC 1.13.11.5
  homogentisate + O2 = 4-maleylacetoacetate + H(+) [RHEA:15449]
  Cofactors: Fe cation
  Function: Involved in the catabolism of homogentisate (2,5-dihydroxyphenylacetate or 2,5-OH-PhAc), a central intermediate in the degradation of phenylalanine and tyrosine. Catalyzes the oxidative ring cleavage of the aromatic ring of homogentisate to yield maleylacetoacetate.
  Evidence for the pathway: by sequence model

Pathway: L-phenylalanine degradation (amino-acid degradation) in Burkholderia mallei (strain SAVP1).
